Class: enzyme

Ligands:
- Approved drug: clofarabine (inhibitor, inhibition; pIC50 8.3; human; PMID 1707752)
- Approved drug: fludarabine (inhibitor, inhibition; pIC50 6.0; human; PMID 7048062)
- Approved drug: gemcitabine (inhibitor, inhibition; human; PMID 2233693)
- Approved drug: hydroxyurea (inhibitor, inhibition; pIC50 3.8; human; PMID 15670581)

Target: ribonucleotide reductase regulatory subunit M2
Family: Nucleoside synthesis and metabolism; Ribonucleoside-diphosphate reductases
Genes: human RRM2; mouse Rrm2; rat Rrm2